Curated chemical-gene interactions, Comparative Toxicogenomics Database
Organism: organism not stated

The compound results in decreased activity of protein:
- ACHE (PMID 21251949)

Compound: Coumaphos (MeSH D003372)
